Caption: Basic representation of flavan-3-ol/anthocyanin biosynthetic pathway in plants. The enzymes are represented in abbreviated form: CHS chalcone synthase, CHI chalcone isomerase, DFR dihydroflavonol 4-reductase, F3H flavanone-3-hydroxylase, LAR leucoanthocyanidin reductase, ANR1 anthocyanin reductase1, ANR2 anthocyanin reductase 2, ANS anthocyanin synthase, GTs glucosyl transferase. The tea cDNA-encoded enzymes (red color) were used to be overexpressed simultaneously in transgenic tobacco plants
Paper: Pyramiding of tea Dihydroflavonol reductase and Anthocyanidin reductase increases flavan-3-ols and improves protective ability under stress conditions in tobacco. Vinay Kumar, et al. 3 Biotech. 2017 Jul;7(3):177. PMC5491439, F1
Pathway figure: Basic representation of flavan-3-ol/anthocyanin biosynthetic pathway in plants
